Kinetic measurements of one enzymatic reaction
Escherichia coli: In phosphorous-containing anhydrides (EC 3.6.1).
  - forward direction; rate law Competitive inhibition; recombinant; pH 7.2, 37 °C; concentration(GDP-alpha-D-mannose) 0.001 M, concentration(unknown compound) 0.0002 mg/ml, concentration(GDP) 8e-05 M, Ki(Deoxymannojirimycin) 0.013 ± 0.005 M
Escherichia coli: In phosphorous-containing anhydrides (EC 3.6.1), gmm (P32056). Source: Mutational, Kinetic, and NMR Studies of the Mechanism of E. coli GDP-Mannose Mannosyl Hydrolase, an Unusual Nudix Enzyme (PMID 12196023).
  - forward direction; rate law Michaelis-Menten; recombinant; pH 9.3, 37 °C; Vmax 3.833e-05 ± 5e-06 katal g^-1, concentration(unknown compound) 3.333e-09 to 6.667e-09 katal l^-1, Km(GDP-alpha-D-mannose) 0.00032 ± 6e-05 M, kcat 0.71 ± 0.09 s^-1
  - forward direction
  - forward direction; activated by Mn2+; rate law Random ordered; recombinant; pH 7.5, 22 °C; concentration(unknown compound) 3.333e-09 to 6.667e-09 katal l^-1, Km(GDP-alpha-D-mannose) 0.00016 ± 9e-05 M, Km(Mn2+) 0.00032 ± 0.00018 M, Kd(GDP-alpha-D-mannose) 0.0019 ± 0.0005 M, kcat 0.15 ± 0.01 s^-1, Kd(Mn2+) 0.00386 ± 0.00112 M
  - forward direction; activated by Mn2+
  - forward direction; activated by Mg2+
  - forward direction; activated by Mg2+; rate law Random ordered; recombinant; pH 7.5, 22 °C; Kd(Mg2+) 0.0039 ± 0.00132 M, Km(Mg2+) 0.00069 ± 0.00042 M, Kd(GDP-alpha-D-mannose) 0.0014 ± 0.0004 M, concentration(unknown compound) 3.333e-09 to 6.667e-09 katal l^-1, kcat 0.13 ± 0.01 s^-1, Km(GDP-alpha-D-mannose) 0.00024 ± 0.00014 M
  - forward direction; activated by Mn2+; rate law Product inhibition; recombinant; pH 7.5, 22 °C; Ki(GDP) 4.6e-05 ± 2.7e-05 M, concentration(unknown compound) 3.333e-09 to 6.667e-09 katal l^-1
  - forward direction; activated by Mg2+; rate law Product inhibition; recombinant; pH 7.5, 22 °C; concentration(unknown compound) 3.333e-09 to 6.667e-09 katal l^-1, Ki(GDP) 0.056 ± 0.023
Escherichia coli: In phosphorous-containing anhydrides (EC 3.6.1), gmm (P32056). Source: Mutational, structural, and kinetic evidence for a dissociative mechanism in the GDP-mannose mannosyl hydrolase reaction (PMID 15966723).
  - forward direction; recombinant; pH 9.3, 37 °C; Km(GDP-alpha-D-mannose) 0.00067 ± 0.00015 M, kcat 0.33 ± 0.024 s^-1, concentration(unknown compound) 3.333e-09 to 6.667e-09 katal l^-1
  - forward direction
  - forward direction; recombinant; pH 7.2, 37 °C; concentration(unknown compound) 3.333e-09 to 6.667e-09 katal l^-1, kcat 0.28 ± 0.009 s^-1, Km(GDP-alpha-D-mannose) 0.0003 ± 3e-05 M
  - forward direction; inhibited by GDP-beta-L-fucose; rate law Competitive inhibition; recombinant; pH 7.2, 37 °C; Ki(GDP-beta-L-fucose) 1.9e-05 ± 1e-06 M, concentration(unknown compound) 0.0002 mg/ml, concentration(GDP-beta-L-fucose) 0 to 0.26, concentration(GDP-alpha-D-mannose) 0.00013 to 0.00128 M
  - forward direction; inhibited by GDP-2-fluoro-alpha-D-mannose; rate law Competitive inhibition; recombinant; pH 7.2, 37 °C; concentration(unknown compound) 0.0002 mg/ml, concentration(GDP-alpha-D-mannose) 0.001 M, Ki(GDP-2-fluoro-alpha-D-mannose) 0.0017 ± 0.0001 M
  - forward direction; inhibited by Deoxymannojirimycin; rate law Competitive inhibition; recombinant; pH 7.2, 37 °C; concentration(unknown compound) 0.0002 mg/ml, concentration(GDP-alpha-D-mannose) 0.001 M, Ki(Deoxymannojirimycin) 0.033 ± 0.011 M
  - forward direction; inhibited by D-Mannosamine; rate law Competitive inhibition; recombinant; pH 7.2, 37 °C; concentration(GDP-alpha-D-mannose) 0.001 M, Ki(D-Mannosamine) 0.049 M, concentration(unknown compound) 0.0002 mg/ml
  - forward direction; inhibited by Tromethamine; rate law Competitive inhibition; recombinant; pH 7.2, 37 °C; concentration(unknown compound) 0.0002 mg/ml, concentration(GDP-alpha-D-mannose) 0.001 M, Ki(Tromethamine) 0.14 M
  - forward direction; inhibited by D-Mannosamine; rate law Competitive inhibition; recombinant; pH 7.2, 37 °C; concentration(unknown compound) 0.0002 mg/ml, concentration(GDP) 8e-05 M, Ki(D-Mannosamine) 0.023 ± 0.011 M, concentration(GDP-alpha-D-mannose) 0.001 M
Escherichia coli: In phosphorous-containing anhydrides (EC 3.6.1), gmm (P32056). Source: X-ray, NMR, and mutational studies of the catalytic cycle of the GDP-mannose mannosyl hydrolase reaction (PMID 16981689).
  - forward direction; activated by Mg2+

Reaction: H2O + GDP-alpha-D-mannose <-> GDP + beta-D-Mannose (SABIO-RK)
MetaNetX Reaction: MNXR132159